RHEA:72967: 4-methyl-2-oxopentanoate(out) + 2 Na(+)(out) = 4-methyl-2-oxopentanoate(in) + 2 Na(+)(in)

Left side:
- 4-methyl-2-oxopentanoate (outside): CHEBI:17865; formula C6H9O3, charge -1; SMILES CC(C)CC(=O)C(=O)[O-]
- 2 x Na(+) [sodium(1+)] (outside): CHEBI:29101; formula Na, charge 1; SMILES [Na+]
Right side:
- 4-methyl-2-oxopentanoate (inside): CHEBI:17865; formula C6H9O3, charge -1; SMILES CC(C)CC(=O)C(=O)[O-]
- 2 x Na(+) [sodium(1+)] (inside): CHEBI:29101; formula Na, charge 1; SMILES [Na+]
Reaction SMILES (left to right): CC(C)CC(=O)C(=O)[O-].[Na+].[Na+]>>CC(C)CC(=O)C(=O)[O-].[Na+].[Na+]
Status: approved, transport across a membrane, chemically balanced.

Enzymes curated in Swiss-Prot (5 proteins, 5 organisms):
- Homo sapiens (Human): SLC5A8, Sodium-coupled monocarboxylate transporter 1 (Q8N695; experimental; PMID:16805814)
- Danio rerio (Zebrafish) (Brachydanio rerio): slc5a8, Sodium-coupled monocarboxylate transporter 1 (Q3ZMH1; by similarity)
- Mus musculus (Mouse): Slc5a8, Sodium-coupled monocarboxylate transporter 1 (Q8BYF6; by similarity)
- Xenopus laevis (African clawed frog): slc5a8, Sodium-coupled monocarboxylate transporter 1 (Q7SYH5; by similarity)
- Xenopus tropicalis (Western clawed frog) (Silurana tropicalis): slc5a8, Sodium-coupled monocarboxylate transporter 1 (Q5BL81; by similarity)

Literature: PMID:16805814
